cordycepin
Gallus gallus, Comparative Toxicogenomics Database, MeSH C058120

Cordycepin affects the expression of mRNA:
- COX2, NOS2 (PMID 32055207)

Interactions in context:
- cordycepin inhibits the reaction [Lipopolysaccharides results in increased expression of COX2 mRNA] (PMID 32055207)
- cordycepin inhibits the reaction [Lipopolysaccharides results in increased expression of IFNG mRNA] (PMID 32055207)
- cordycepin inhibits the reaction [Lipopolysaccharides results in decreased expression of IL4 mRNA] (PMID 32055207)
- cordycepin inhibits the reaction [Lipopolysaccharides results in increased expression of NOS2 mRNA] (PMID 32055207)
